Relations of Homo sapiens SLC4A8 in HumanCyc, through Pathway Commons
Pathway Commons derived these pairs by rule from the database's reactions. Any PMIDs belong to those reactions, and may not test the pair.

SLC4A8 catalyses a step that follows the step catalysed by ATP1A1 [PMID 2430951, 2477373, 2559024, 2838329, 8798450, 8833915 and 14 more]; ATP1A2 [PMID 2430951, 2477373, 2559024, 2838329, 8798450, 8833915 and 14 more]; ATP1A3 [PMID 2430951, 2477373, 2559024, 2838329, 8798450, 8833915 and 14 more]; ATP1A4 [PMID 2430951, 2477373, 2559024, 2838329, 8798450, 8833915 and 14 more]; ATP1B1 [PMID 2430951, 2477373, 2559024, 2838329, 8798450, 8833915 and 14 more]; ATP1B2 [PMID 2430951, 2477373, 2559024, 2838329, 8798450, 8833915 and 14 more]; ATP1B3 [PMID 2430951, 2477373, 2559024, 2838329, 8798450, 8833915 and 14 more]; CFTR [PMID 1377674, 10362779, 11133997, 11562789, 12403779, 18319254]; CLCC1 [PMID 11133997]; CLCN1 [PMID 11133997]; CLCN2 [PMID 11133997]; CLCN7 [PMID 10362779, 11133997, 14584882, 16813530, 18319254, 18449189 and 2 more]; CLCNKA [PMID 11133997]; CLCNKB [PMID 11133997]; CLIC1 [PMID 11133997]; FXYD2 [PMID 2430951, 2477373, 2559024, 2838329, 8798450, 8918259 and 10 more]; GSTA3 [PMID 11133997]; GSTA4 [PMID 11133997]; GSTA5 [PMID 11133997]; GSTK1 [PMID 11133997]; GSTM1 [PMID 11133997]; GSTM2 [PMID 11133997]; GSTM3 [PMID 11133997]; GSTM5 [PMID 11133997]; GSTO1 [PMID 10783391, 11133997].
SLC4A8 catalyses a step that follows the step catalysed by GSTO2 [PMID 11133997]; GSTP1 [PMID 11133997]; MGST1 [PMID 11133997]; MGST2 [PMID 11133997]; NKAIN1 [PMID 11133997]; NKAIN2 [PMID 11133997]; NKAIN3 [PMID 11133997]; NKAIN4 [PMID 11133997]; SLC24A2 [PMID 9478004, 10484410, 10662833, 11133997, 11294880, 12379639 and 2 more]; SLC24A3 [PMID 9478004, 10484410, 10662833, 11133997, 11294880, 12379639 and 2 more]; SLC24A4 [PMID 11133997]; SLC24A5 [PMID 11133997]; SLC26A3 [PMID 2594752, 3015590, 7506871, 7530501, 7683425, 7923606 and 13 more]; SLC44A1 [PMID 11133997]; SLC5A7 [PMID 10362779, 11027560, 11068039, 11133997, 12675135, 14722772 and 1 more]; SLC6A1 [PMID 2387399, 7874447, 10362779, 10973981, 11133997, 12719981 and 3 more]; SLC6A11 [PMID 2387399, 7874447, 10362779, 10973981, 11133997, 12719981 and 3 more]; SLC6A12 [PMID 7589472, 10358010, 10362779, 11133997, 12719981, 14722772 and 1 more]; SLC6A13 [PMID 2387399, 7874447, 10362779, 10973981, 11133997, 12719981 and 3 more]; SLC8A1 [PMID 11133997]; SLC8A2 [PMID 2484986, 11133997, 12406570, 14722772].
SLC4A8 catalyses a step that precedes the step catalysed by ACACA [PMID 7732023, 9099716, 10362779, 10677481, 11133997, 14722772 and 10 more]; ACACB [PMID 11133997, 14722772, 20952656]; ATP1A1 [PMID 2430951, 2477373, 2559024, 2838329, 8798450, 8833915 and 14 more]; ATP1A2 [PMID 2430951, 2477373, 2559024, 2838329, 8798450, 8833915 and 14 more]; ATP1A3 [PMID 2430951, 2477373, 2559024, 2838329, 8798450, 8833915 and 14 more]; ATP1A4 [PMID 2430951, 2477373, 2559024, 2838329, 8798450, 8833915 and 14 more]; ATP1B1 [PMID 2430951, 2477373, 2559024, 2838329, 8798450, 8833915 and 14 more]; ATP1B2 [PMID 2430951, 2477373, 2559024, 2838329, 8798450, 8833915 and 14 more]; ATP1B3 [PMID 2430951, 2477373, 2559024, 2838329, 8798450, 8833915 and 14 more]; CA1 [PMID 120192, 234739, 1554744, 2169869, 3080418, 4994926 and 22 more]; CA10 [PMID 11133997]; CA11 [PMID 11133997]; CA13 [PMID 120192, 234739, 1554744, 2169869, 3080418, 4994926 and 22 more]; CA3 [PMID 120192, 234739, 1554744, 2169869, 3080418, 4994926 and 22 more]; CA4 [PMID 7574487, 11101628, 11133997, 11172051, 11676494, 14600151 and 1 more]; CA5A [PMID 11133997]; CA5B [PMID 11133997]; CA5BP1 [PMID 11133997]; CA6 [PMID 11133997]; CA7 [PMID 120192, 234739, 1554744, 2169869, 3080418, 4994926 and 22 more]; CA8 [PMID 11133997]; CA9 [PMID 7574487, 11101628, 11133997, 11172051, 11676494, 14600151 and 1 more]; CAD [PMID 19472, 4684686, 8619816, 10362779, 11133997, 14722772 and 1 more]; CFTR [PMID 1377674, 10362779, 11133997, 11562789, 12403779, 18319254]; CLCC1 [PMID 11133997].
SLC4A8 catalyses a step that precedes the step catalysed by CLCN1 [PMID 11133997]; CLCN2 [PMID 11133997]; CLCNKA [PMID 11133997]; CLCNKB [PMID 11133997]; CPS1 [PMID 6249820, 7248316, 11133997]; FXYD2 [PMID 2430951, 2477373, 2559024, 2838329, 8798450, 8918259 and 10 more]; MCCC1 [PMID 11133997, 11170888]; MCCC2 [PMID 11133997, 11170888]; NKAIN1 [PMID 11133997]; NKAIN2 [PMID 11133997]; NKAIN3 [PMID 11133997]; NKAIN4 [PMID 11133997]; PCCA [PMID 8434582, 11133997]; PCCB [PMID 8434582, 11133997]; SLC24A2 [PMID 9478004, 10484410, 10662833, 11133997, 11294880, 12379639 and 2 more]; SLC24A3 [PMID 9478004, 10484410, 10662833, 11133997, 11294880, 12379639 and 2 more]; SLC24A4 [PMID 11133997]; SLC24A5 [PMID 10362779, 11133997, 18166528, 18319254, 23010199, 23364476]; SLC26A3 [PMID 2594752, 3015590, 7506871, 7530501, 7683425, 7923606 and 15 more]; SLC44A1 [PMID 11133997]; SLC5A7 [PMID 10362779, 11027560, 11068039, 11133997, 12675135, 14722772 and 2 more]; SLC6A1 [PMID 2387399, 7874447, 10362779, 10973981, 11133997, 12719981 and 3 more]; SLC6A11 [PMID 2387399, 7874447, 10362779, 10973981, 11133997, 12719981 and 3 more]; SLC6A12 [PMID 7589472, 10358010, 10362779, 11133997, 12719981, 14722772 and 1 more]; SLC6A13 [PMID 2387399, 7874447, 10362779, 10973981, 11133997, 12719981 and 3 more].
SLC4A8 catalyses a step that precedes the step catalysed by SLC8A1 [PMID 11133997]; SLC8A2 [PMID 2484986, 11133997, 12406570, 14722772].
SLC4A8 controls transport of the chemical chloride [PMID 10362779, 11133997, 14722772, 18319254]; hydrogencarbonate [PMID 10362779, 11133997, 14722772, 18319254]; sodium(1+) [PMID 10362779, 11133997, 18319254].